# ubiquitin carboxyl-terminal hydrolase 15
KEGG ortholog K21343
Symbol: USP15
EC: 3.4.19.12

## Pathways
- Mitophagy - animal (map04137)

## Functional classification
- KEGG Orthology (KO) > Brite Hierarchies > Protein families: metabolism > Peptidases and inhibitors
- KEGG Orthology (KO) > Brite Hierarchies > Protein families: genetic information processing > Membrane trafficking
- KEGG Orthology (KO) > Brite Hierarchies > Protein families: genetic information processing > Ubiquitin system
- Enzymes > 3. Hydrolases > 3.4  Acting on peptide bonds (peptidases) > 3.4.19  Omega peptidases > 3.4.19.12  ubiquitinyl hydrolase 1
- Peptidases and inhibitors > Cysteine peptidases > Family C19: ubiquitin-specific protease family
- Membrane trafficking > Autophagy > Mitophagy > Other mitophagy associated  proteins
- Ubiquitin system > Deubiquitinating enzyme (DUB) > Ubiquitin-specific proteases (UBPs) > UBP/USP

## Genes in model organisms
- Homo sapiens (human): USP15
- Mus musculus (house mouse): Usp15
- Arabidopsis thaliana (thale cress): UBP11, UBP5, UBP9, UBP10, UBP8
- Rattus norvegicus (rat): Usp15
- Oryza sativa japonica (Japanese rice): 4342448, 4348153, 4350498, 4352817

## Cross-references
- GO: 0004843

## References
- Hetfeld BK et al. The zinc finger of the CSN-associated deubiquitinating enzyme USP15 is essential to rescue the E3 ligase Rbx1. Curr Biol 15:1217-21 (2005) doi:10.1016/j.cub.2005.05.059
